L-homocysteine biosynthesis in Plasmodium chabaudi chabaudi

Class: Amino-acid biosynthesis

Sub-pathway: L-homocysteine from S-adenosyl-L-homocysteine
Step 1 of 1: Adenosylhomocysteinase, gene PC000295.02.0, UniProt Q4XZZ5, EC 3.13.2.1
  S-adenosyl-L-homocysteine + H2O = L-homocysteine + adenosine [RHEA:21708]
  Cofactors: NAD(+)
